Caption: Intestinal immune response process induced by parasitic infection. Recognition and dissemination: (A) Parasitic antigens are recognized and captured by antigen-presenting cells (APCs) in the lamina propria. (B) Induction: APCs activate T cells in the mesenteric lymph nodes. TGF-β and IL-10 promote the differentiation of regulatory T cells (Tregs), while IL-4 promotes the differentiation of Th2 cells. Th2 cells secrete IL-4 and IL-13, further stimulating plasma cells to produce IgA, IgM, and IgE antibodies. Meanwhile, Th17 and Th1 cell responses are inhibited, reducing the production of IFN-γ and TNF-α. (C) Clearance and resolution: In the lamina propria, ILC2 cells secrete IL-4, IL-13, and IL-22, recruiting and activating eosinophils and M2 macrophages to promote anti-parasitic immune responses. Monocytes also participate in the resolution of inflammation under the influence of IL-10 and TGF-β. Through multiple pathways, the inflammatory response is regulated, restoring intestinal homeostasis
Paper: Helminth-induced immune modulation in colorectal cancer: exploring therapeutic applications. Hongyu Li, et al. Front Immunol. 2025;16(NA). PMC12034720, F2
Pathway figure: Intestinal immune response process induced by parasitic infection
